Olfr1258 (MGI:MGI:3031092)
GO-CAM causal activity model. Organism: Mus musculus.

Annotated activities:
- Or4c10 acts causally upstream of or within G protein-coupled receptor signaling pathway [sequence alignment: PMID 14611657]
- Or4c10 acts causally upstream of or within sensory perception of smell [sequence alignment: PMID 14611657]
- Or4c10 has olfactory receptor activity [sequence alignment: PMID 14611657]
Other statements:
- Or4c10 (located in membrane) [sequence alignment: PMID 14611657]